MNXR95468: Adenosylcobalamin phosphate synthase

Reaction: adenosylcob(III)inamide-GDP (MNXM1101279) + alpha-ribazole 5'-phosphate (MNXM1224) = GMP (MNXM1101285) + Adenosylcobalamin-phosphate (MNXM148035)
Not balanced or not checked.
Compounds:
- adenosylcob(III)inamide-GDP (MNXM1101279; chebi:60487), C68H95CoN21O21P2, charge -1, SMILES CC1=C2N3[C@H]([C@H](CC(N)=O)[C@@]2(C)CCC(=O)NC[C@@H](C)OP(=O)([O-])OP(=O)([O-])OC[C@H]2O[C@@H](N4C=NC5=C4N=C(N)NC5=O)[C@H](O)[C@@H]2O)[C@]2(C)[N+]4=C(C(C)=C5[N+]6=C(C=C7[N+](=C1[C@@H](CCC(N)=O)C7(C)C)[Co-2]364C[C@H]1O[C@@H](N3C=NC4=C3N=CN=C4N)[C@H](O)[C@@H]1O)[C@@H](CCC(N)=O)[C@]5(C)CC(N)=O)[C@@H](CCC(N)=O)[C@]2(C)CC(N)=O
- alpha-ribazole 5'-phosphate (MNXM1224; chebi:57918), C14H17N2O7P, charge -2, SMILES CC1=C(C)C=C2C(=C1)N=CN2[C@H]1O[C@H](COP(=O)([O-])[O-])[C@@H](O)[C@H]1O
- GMP (MNXM1101285; chebi:58115), C10H12N5O8P, charge -2, SMILES NC1=NC2=C(N=CN2[C@@H]2O[C@H](COP(=O)([O-])[O-])[C@@H](O)[C@H]2O)C(=O)N1
- Adenosylcobalamin-phosphate (MNXM148035; biggM:adocblp)

The same reaction in each source database:
- BiGG ADOCBLPS (Adenosylcobalamin phosphate synthase): GMP C10H12N5O8P + H+ + Adenosylcobalamin-phosphate = N1-(5-Phospho-alpha-D-ribosyl)-5,6-dimethylbenzimidazole + Adenosine-GDP-cobinamide
